EC 3.2.2.1: purine nucleosidase (BRENDA) (part 3 of 5)
Reaction: a purine nucleoside + H2O = D-ribose + a purine base

Ki (continued):
- 0.011 mM for UAMC-00115 (inosine-guanosine nucleoside hydrolase, pH and temperature not specified in the publication); Trypanosoma brucei brucei [Berg 2010]
- 0.0112 mM for cytidine (pH 7.0, 30°C); Brucella anthropi [Ogawa 2001]
- 0.012 mM for 1,4-dideoxy-1,4-imino-N-(3-indolyl)methyl-D-ribitol (in 50 mM phosphate buffer, pH 7.0, at 35°C); Trypanosoma vivax [Goeminne 2008b]
- 0.0131 mM for 1,4-dideoxy-1,4-imino-N-(4(1H)-quinolon-8-yl)methyl-D-ribitol (in 50 mM phosphate buffer, pH 7.0, at 35°C); Trypanosoma vivax [Berg 2009]
- 0.014 mM for UAMC-00311 (inosine-guanosine nucleoside hydrolase, pH and temperature not specified in the publication); Trypanosoma brucei brucei [Berg 2010]
- 0.016 mM for cytidine (pH 7.0, 30°C); Brucella anthropi [Ogawa 2001]
- 0.0167 mM for Zn2+ (noncompetitive, recombinant enzyme, pH 7.3, 37°C); Trypanosoma brucei [Giannese 2013]
- 0.018 mM for (1S )-1,4-dideoxy-1-(2-guanidinoethyl)-1,4-imino-D-ribitol (pH 7.0, 35°C); Trypanosoma vivax [Goeminne 2008a]
- 0.018 mM for 1-[2-[(2S,3S,4R,5R)-3,4-dihydroxy-5-(hydroxymethyl)pyrrolidin-2-yl]ethyl]guanidine; Trypanosoma vivax [Goeminne 2008b]
- 0.02 mM for 1,4-dideoxy-1,4-imino-N-(3-quinolinyl)methyl-D-ribitol (in 50 mM phosphate buffer, pH 7.0, at 35°C); Trypanosoma vivax [Goeminne 2008b]
- 0.02 mM for 1,4-dideoxy-1,4-imino-N-(4-pyridinyl)methyl-D-ribitol (in 50 mM phosphate buffer, pH 7.0, at 35°C); Trypanosoma vivax [Goeminne 2008b]
- 0.026 mM for 1,4-dideoxy-1,4-imino-N-(4-cyanobenzyl)-D-ribitol (in 50 mM phosphate buffer, pH 7.0, at 35°C); Trypanosoma vivax [Goeminne 2008b]
- 0.028 mM for Ni2+ (competitive, recombinant enzyme, pH 7.3, 37°C); Trypanosoma brucei [Giannese 2013]
- 0.029 mM for 1,4-dideoxy-1,4-imino-N-(4-quinolinyl)methyl-D-ribitol (in 50 mM phosphate buffer, pH 7.0, at 35°C); Trypanosoma vivax [Goeminne 2008b]
- 0.031 mM for UAMC-00375 (inosine-guanosine nucleoside hydrolase, pH and temperature not specified in the publication); Trypanosoma brucei brucei [Berg 2010]
- 0.032 mM for 1,4-dideoxy-1,4-imino-N-(6-methoxypyridin-3-yl)methyl-D-ribitol (in 50 mM phosphate buffer, pH 7.0, at 35°C); Trypanosoma vivax [Goeminne 2008b]
- 0.032 mM for UAMC-00363 (inosine-guanosine nucleoside hydrolase, pH and temperature not specified in the publication); Trypanosoma brucei brucei [Berg 2010]
- 0.04 mM for 1,4-dideoxy-(3-guanidinopropyl)-1,4-imino-D-ribitol (pH 7.0, 35°C); Trypanosoma vivax [Goeminne 2008a]
- 0.04 mM for 1-[3-[(2R,3R,4S)-3,4-dihydroxy-2-(hydroxymethyl)pyrrolidin-1-yl]propyl]guanidine; Trypanosoma vivax [Goeminne 2008b]
- 0.043 mM for 1,4-dideoxy-1,4-imino-N-(4-methyl-2-phenylpyrimidin-5-yl)methyl-D-ribitol (in 50 mM phosphate buffer, pH 7.0, at 35°C); Trypanosoma vivax [Goeminne 2008b]
- 0.059 mM for (2R,3R,4S)-1-benzyl-2-(hydroxymethyl)pyrrolidine-3,4-diol; Trypanosoma vivax [Goeminne 2008b]
- 0.059 mM for N-benzyl-1,4-dideoxy-1,4-imino-D-ribitol (pH 7.0, 35°C); Trypanosoma vivax [Goeminne 2008a]
- 0.0713 mM for 1,4-dideoxy-1,4-imino-N-(4-amino-2-methylquinolin-8-yl)methyl-D-ribitol (in 50 mM phosphate buffer, pH 7.0, at 35°C); Trypanosoma vivax [Berg 2009]
- 0.12 mM for 1,4-dideoxy-1,4-imino-N-(2-aminopyridin-3-yl)methyl-D-ribitol (in 50 mM phosphate buffer, pH 7.0, at 35°C); Trypanosoma vivax [Goeminne 2008b]
- 0.12 mM for UAMC-00312 (inosine-guanosine nucleoside hydrolase, pH and temperature not specified in the publication); Trypanosoma brucei brucei [Berg 2010]
- 0.138 mM for UAMC-00109 (inosine-guanosine nucleoside hydrolase, pH and temperature not specified in the publication); Trypanosoma brucei brucei [Berg 2010]
- 0.16 mM for Co2+ (competitive, recombinant enzyme, pH 7.3, 37°C); Trypanosoma brucei [Giannese 2013]
- 0.18 mM for 3'-deoxyadenosine (at pH 7.0 and 35°C); Trypanosoma brucei brucei [Vandemeulebroucke 2010]
- 0.182 mM for 2'-deoxyadenosine (at pH 7.0 and 35°C); Trypanosoma brucei brucei [Vandemeulebroucke 2010]
- 0.187 mM for 1,4-dideoxy-1,4-imino-N-(2(1H)-quinolon-8-yl)methyl-D-ribitol (in 50 mM phosphate buffer, pH 7.0, at 35°C); Trypanosoma vivax [Berg 2009]
- 0.253 mM for (2R,3R,4S,5S)-2-(hydroxymethyl)-5-phenylpyrrolidine-3,4-diol; Trypanosoma vivax [Goeminne 2008b]
- 0.29 mM for Mn2+ (competitive, recombinant enzyme, pH 7.3, 37°C); Trypanosoma brucei [Giannese 2013]
- 0.309 mM for 1-guanidino-3,6-anhydro-1,2-dideoxy-D-allo-heptitol (pH 7.0, 35°C); Trypanosoma vivax [Goeminne 2008a]
- 0.3565 mM for 7-deazaadenosine (pH 7.2, 35°C, His-tagged enzyme form); Trypanosoma vivax [Versees 2001]
- 0.39 mM for Ni2+ (noncompetitive, recombinant enzyme, pH 7.3, 37°C); Trypanosoma brucei [Giannese 2013]
- 0.545 mM for 1-guanidino-2,5-anhydro-1-deoxy-D-allitol (pH 7.0, 35°C); Trypanosoma vivax [Goeminne 2008a]
- 0.59 mM for N-(9-deaza-adenin-9-yl)methyl-1,4-dideoxy-1,4-imino-D-ribitol; Trypanosoma brucei brucei [Berg 2010]
- 1 mM for Co2+ (noncompetitive, recombinant enzyme, pH 7.3, 37°C); Trypanosoma brucei [Giannese 2013]
- 1 mM for Mn2+ (noncompetitive, recombinant enzyme, pH 7.3, 37°C); Trypanosoma brucei [Giannese 2013]
- 1.2 mM for 8-aza-immucillin H (mutant R252A, pH 7.0, 35°C); Trypanosoma vivax [Versees 2006]
- 1.2 mM for 8-aza-immucillin H (wild-type, pH 7.0, 35°C); Trypanosoma vivax [Versees 2006]
- 6.2 mM for immucillin A (mutant R252A, pH 7.0, 35°C); Trypanosoma vivax [Versees 2006]
- 6.2 mM for immucillin A (wild-type, pH 7.0, 35°C); Trypanosoma vivax [Versees 2006]
- 6.2 mM for immucillin H (mutant R252A, pH 7.0, 35°C); Trypanosoma vivax [Versees 2006]
- 6.2 mM for immucillin H (wild-type, pH 7.0, 35°C); Trypanosoma vivax [Versees 2006]
- 8.74 mM for D-ribose (pH 7.2, 37°C); Salmonella enterica [Hansen 2005]

IC50:
- 0.00049 mM for UAMC-00363 (pH and temperature not specified in the publication); Trypanosoma brucei brucei [Berg 2010]
- 0.034 mM for UAMC-00312 (pH and temperature not specified in the publication); Trypanosoma brucei brucei [Berg 2010]

KM:
- substrate specificity and kinetics, overview; Zea mays [Kopecna 2013]
- 0.00032 mM for 4-nitrophenylriboside (wild-type, pH 7.5, 25°C); Caenorhabditis elegans [Singh 2017]
- 0.0005 mM for 7-methyl guanosine (wild type enzyme, in 50 mM potassium phosphate buffer, at 25°C and pH 7.0); Trypanosoma vivax [Vandemeulebroucke 2008]
- 0.0006 mM for purine riboside (at pH 7.0 and 35°C); Trypanosoma brucei brucei [Vandemeulebroucke 2010]
- 0.00064 mM for 4-nitrophenylriboside (mutant C42A, pH 7.5, 25°C); Caenorhabditis elegans [Singh 2017]
- 0.0008 mM for 2-aminopurine riboside (at pH 7.0 and 35°C); Trypanosoma brucei brucei [Vandemeulebroucke 2010]
- 0.001 mM for adenosine (Km less than 0.001 mM, at pH 7.0 and 35°C); Trypanosoma brucei brucei [Vandemeulebroucke 2010]
- 0.0011 mM for 4-nitrophenyl beta-D-ribofuranoside (at pH 7.0 and 35°C); Trypanosoma brucei brucei [Vandemeulebroucke 2010]
- 0.0018 mM for guanosine (mutant enzyme D253P, in 50 mM potassium phosphate buffer, at 25°C and pH 7.0); Trypanosoma vivax [Vandemeulebroucke 2008]
- 0.0019 mM for Inosine (at pH 7.0 and 35°C); Trypanosoma brucei brucei [Vandemeulebroucke 2010]
- 0.0021 mM for 7-methyl guanosine (wild-type, pH 7.0, 35°C); Trypanosoma vivax [Versees 2006]
- 0.0022 mM for 3-deazaadenosine (at pH 7.0 and 35°C); Trypanosoma brucei brucei [Vandemeulebroucke 2010]
- 0.0023 mM for guanosine (wild type enzyme, in 50 mM potassium phosphate buffer, at 25°C and pH 7.0); Trypanosoma vivax [Vandemeulebroucke 2008]
- 0.0023 mM for guanosine (wild-type, pH 7.0, 35°C); Trypanosoma vivax [Versees 2006]
- 0.0024 mM for 7-methyl guanosine (mutant R252A, pH 7.0, 35°C); Trypanosoma vivax [Versees 2006]
- 0.003 mM for guanosine (mutant enzyme E249P, in 50 mM potassium phosphate buffer, at 25°C and pH 7.0); Trypanosoma vivax [Vandemeulebroucke 2008]
- 0.0036 mM for ethenoadenosine (at pH 7.0 and 35°C); Trypanosoma brucei brucei [Vandemeulebroucke 2010]
- 0.00382 mM for guanosine (pH 7.2, 35°C, His-tagged enzyme form); Trypanosoma vivax [Versees 2001]
- 0.004 mM for guanosine (mutant enzyme C248P, in 50 mM potassium phosphate buffer, at 25°C and pH 7.0); Trypanosoma vivax [Vandemeulebroucke 2008]
- 0.004 mM for purine ribonucleoside (wild-type, pH 7.0, 35°C); Trypanosoma vivax [Versees 2006]
- 0.0045 mM for guanosine (at pH 7.0 and 35°C); Trypanosoma brucei brucei [Vandemeulebroucke 2010]
- 0.0052 mM for Inosine (pH 7.2, 35°C, without His-tag); Trypanosoma vivax [Versees 2001]
- 0.00537 mM for Inosine (pH 7.2, 35°C, His-tagged enzyme form); Trypanosoma vivax [Versees 2001]
- 0.0066 mM for adenosine (mutant R252A, pH 7.0, 35°C); Trypanosoma vivax [Versees 2006]
- 0.008 mM for 7-methyl guanosine (mutant D40A, pH 7.0, 35°C); Trypanosoma vivax [Versees 2006]
- 0.008 mM for adenosine (wild-type, pH 7.0, 35°C); Trypanosoma vivax [Versees 2006]
- 0.008 mM for guanosine (mutant enzyme H247P, in 50 mM potassium phosphate buffer, at 25°C and pH 7.0); Trypanosoma vivax [Vandemeulebroucke 2008]
- 0.00854 mM for adenosine (pH 7.2, 35°C, His-tagged enzyme form); Trypanosoma vivax [Versees 2001]
- 0.009 mM for 2-aminopurine riboside (wild type enzyme, in 50 mM potassium phosphate buffer, at 25°C and pH 7.0); Trypanosoma vivax [Vandemeulebroucke 2008]
- 0.009 mM for 4-nitrophenylriboside (mutant C253A, ApH 7.5, 25°C); Caenorhabditis elegans [Singh 2017]
- 0.011 mM for purine ribonucleoside (mutant R252A, pH 7.0, 35°C); Trypanosoma vivax [Versees 2006]
- 0.0118 mM for adenosine; Brucella anthropi [Ogawa 2001]
- 0.015 mM for adenosine; Trypanosoma brucei [Parkin 1996]
- 0.0158 mM for Xanthosine; Brucella anthropi [Ogawa 2001]
- 0.016 mM for adenosine (recombinant enzyme, pH 7.3, 37°C); Trypanosoma brucei [Giannese 2013]
- 0.016 mM for guanosine (mutant enzyme L250P, in 50 mM potassium phosphate buffer, at 25°C and pH 7.0); Trypanosoma vivax [Vandemeulebroucke 2008]
- 0.018 mM for Inosine; Trypanosoma brucei [Parkin 1996]
- 0.019 mM for purine riboside; Trypanosoma brucei [Parkin 1996]
- 0.021 mM for guanosine (mutant enzyme L251P, in 50 mM potassium phosphate buffer, at 25°C and pH 7.0); Trypanosoma vivax [Vandemeulebroucke 2008]
- 0.024 mM for guanosine (mutant enzyme R252P, in 50 mM potassium phosphate buffer, at 25°C and pH 7.0); Trypanosoma vivax [Vandemeulebroucke 2008]
- 0.026 mM for 5-methyluridine; Trypanosoma brucei [Parkin 1996]
- 0.031 mM for guanosine (mutant R252A, pH 7.0, 35°C); Trypanosoma vivax [Versees 2006]
- 0.037 mM for 7-methylguanosine (wild-type, pH 7.5, 25°C); Caenorhabditis elegans [Singh 2017]
- 0.0395 mM for Inosine; Brucella anthropi [Ogawa 2001]
- 0.04 mM for 2'-O-methyluridine (pH 7.0, 28°C); Lentilactobacillus buchneri [Mitsukawa 2016]
- 0.042 mM for 2'-deoxyadenosine; Trypanosoma brucei [Parkin 1996]
- 0.0431 mM for adenosine (at 30°C, pH not specified in the publication); Arabidopsis thaliana [Jung 2011]
- 0.046 mM for guanosine; Trypanosoma brucei [Parkin 1996]
- 0.051 mM for 7-methylguanosine (mutant C253A, ApH 7.5, 25°C); Caenorhabditis elegans [Singh 2017]
- 0.051 mM for Inosine (recombinant enzyme, pH 7.3, 37°C); Trypanosoma brucei [Giannese 2013]
- 0.053 mM for 7-methylguanosine (mutant C42A, pH 7.5, 25°C); Caenorhabditis elegans [Singh 2017]
- 0.054 mM for guanosine (mutant C42A, pH 7.5, 25°C); Caenorhabditis elegans [Singh 2017]
- 0.0563 mM for guanosine; Brucella anthropi [Ogawa 2001]
- 0.06 mM for adenosine (at 80°C); Saccharolobus solfataricus [Porcelli 2009]
- 0.066 mM for guanosine (mutant D40A, pH 7.0, 35°C); Trypanosoma vivax [Versees 2006]
- 0.068 mM for guanosine (wild-type, pH 7.5, 25°C); Caenorhabditis elegans [Singh 2017]
- 0.07 mM for Inosine (pH 7.3, 37°C); Giardia intestinalis [Sterk 2007]
- 0.075 mM for guanosine (recombinant enzyme, pH 7.3, 37°C); Trypanosoma brucei [Giannese 2013]
- 0.077 mM for adenosine (wild-type, pH 7.5, 25°C); Caenorhabditis elegans [Singh 2017]
- 0.078 mM for Inosine (pH 7.5, 30°C, wild-type enzyme); Physcomitrium patens [Kopecna 2013]
- 0.093 mM for adenosine; Caenorhabditis elegans [Versees 2003]
- 0.094 mM for adenosine (mutant C42A, pH 7.5, 25°C); Caenorhabditis elegans [Singh 2017]
- 0.094 mM for Inosine (pH 7.5, 30°C, mutant E247A); Physcomitrium patens [Kopecna 2013]
- 0.096 mM for adenosine (mutant C253A, ApH 7.5, 25°C); Caenorhabditis elegans [Singh 2017]
- 0.0972 mM for Inosine (at 30°C, pH not specified in the publication); Arabidopsis thaliana [Jung 2011]
- 0.102 mM for uridine; Trypanosoma brucei [Parkin 1996]
- 0.106 mM for cytidine; Trypanosoma brucei [Parkin 1996]
- 0.116 mM for Xanthosine (pH 7.5, 30°C, wild-type enzyme); Physcomitrium patens [Kopecna 2013]
- 0.129 mM for Inosine (wild-type, pH 7.5, 25°C); Caenorhabditis elegans [Singh 2017]
- 0.134 mM for Inosine (pH 7.5, 30°C, mutant D250A); Physcomitrium patens [Kopecna 2013]
- 0.14 mM for Xanthosine (pH 7.5, 30°C, mutant E247A); Physcomitrium patens [Kopecna 2013]
- 0.145 mM for purine riboside; Crithidia fasciculata [Parkin 1991]
- 0.16 mM for adenosine (pH 7.2, 37°C); Salmonella enterica [Hansen 2005]
- 0.16 mM for guanosine (at 80°C); Saccharolobus solfataricus [Porcelli 2009]
- 0.164 mM for guanosine; Caenorhabditis elegans [Versees 2003]
- 0.171 mM for Xanthosine (pH 7.5, 30°C, mutant D250A); Physcomitrium patens [Kopecna 2013]
- 0.201 mM for Inosine (pH 7.5, 30°C, recombinant enzyme); Zea mays [Kopecna 2013]
- 0.206 mM for Xanthosine (pH 7.5, 30°C, mutant Y244A); Physcomitrium patens [Kopecna 2013]
- 0.215 mM for Inosine (mutant C42A, pH 7.5, 25°C); Caenorhabditis elegans [Singh 2017]
- 0.232 mM for Xanthosine (pH 7.5, 30°C, mutant D252A); Physcomitrium patens [Kopecna 2013]
- 0.24 mM for 5'-deoxyadenosine (at pH 7.0 and 35°C); Trypanosoma brucei brucei [Vandemeulebroucke 2010]
- 0.271 mM for cytidine (at pH 7.0 and 35°C); Trypanosoma brucei brucei [Vandemeulebroucke 2010]
- 0.28 mM for Xanthosine (at pH 7.0 and 35°C); Trypanosoma brucei brucei [Vandemeulebroucke 2010]
- 0.295 mM for Inosine; Caenorhabditis elegans [Versees 2003]
- 0.3 mM for guanosine (mutant C253A, ApH 7.5, 25°C); Caenorhabditis elegans [Singh 2017]
- 0.3 mM for Inosine; Glycine max [Christensen 1983]
- 0.301 mM for Inosine (pH 7.5, 30°C, mutant D252A); Physcomitrium patens [Kopecna 2013]
- 0.33 mM for Inosine (mutant enzyme H79A, pH and temperature not specified in the publication); Saccharolobus solfataricus [Minici 2012]
- 0.34 mM for Inosine (wild-type enzyme, pH and temperature not specified in the publication); Saccharolobus solfataricus [Minici 2012]
- 0.343 mM for Inosine (mutant C253A, ApH 7.5, 25°C); Caenorhabditis elegans [Singh 2017]
- 0.356 mM for Xanthosine (pH 7.5, 30°C, mutant H245A); Physcomitrium patens [Kopecna 2013]
- 0.36 mM for Inosine (at 80°C); Saccharolobus solfataricus [Porcelli 2009]
- 0.367 mM for Xanthosine (pH 7.5, 30°C, mutant Y255A); Physcomitrium patens [Kopecna 2013]
- 0.38 mM for Inosine; Crithidia fasciculata [Parkin 1991]
- 0.396 mM for Xanthosine (pH 7.5, 30°C, recombinant enzyme); Zea mays [Kopecna 2013]
- 0.399 mM for Inosine (in 50 mM HEPES (pH 7.3), at 25°C); Bacillus thuringiensis [Liang 2008]
- 0.42 mM for guanosine; Crithidia fasciculata [Parkin 1991]
- 0.46 mM for adenosine; Crithidia fasciculata [Parkin 1991]
- 0.487 mM for Xanthosine (pH 7.5, 30°C, mutant Y241A); Physcomitrium patens [Kopecna 2013]
- 0.562 mM for p-nitrophenylriboside; Trypanosoma brucei [Parkin 1996]
- 0.586 mM for uridine (pH 7.2, 35°C, His-tagged enzyme form); Trypanosoma vivax [Versees 2001]
- 0.596 mM for Xanthosine (pH 7.5, 30°C, mutant Y249A); Physcomitrium patens [Kopecna 2013]
- 0.6 mM for 3'-deoxyadenosine; Trypanosoma brucei [Parkin 1996]
- 0.63 mM for Inosine (pH 7.5, 30°C, mutant Y241A); Physcomitrium patens [Kopecna 2013]
- 0.65 mM for Inosine (pH 7.2, 37°C); Salmonella enterica [Hansen 2005]
- 0.76 mM for Inosine (pH 7.5, 30°C, mutant Y255A); Physcomitrium patens [Kopecna 2013]
- 0.79 mM for Xanthosine (pH 6.0, 37°C); Salmonella enterica [Hansen 2005]
- 0.8 mM for Xanthosine; Vigna unguiculata [Atkins 1989]
- 0.83 mM for Inosine; Vigna unguiculata [Atkins 1989]
- 0.909 mM for GMP; Neurospora crassa [Mattoo 1974]
- 0.925 mM for cytidine (pH 7.2, 35°C, His-tagged enzyme form); Trypanosoma vivax [Versees 2001]
- 0.925 mM for cytidine (wild-type, pH 7.0, 35°C); Trypanosoma vivax [Versees 2006]
- 1.038 mM for Xanthosine; Caenorhabditis elegans [Versees 2003]
- 1.06 mM for cytidine (mutant R252A, pH 7.0, 35°C); Trypanosoma vivax [Versees 2006]
- 1.06 mM for uridine (pH 7.2, 37°C); Salmonella enterica [Hansen 2005]
- 1.09 mM for Inosine (pH 7.5, 30°C, mutant H245A); Physcomitrium patens [Kopecna 2013]
- 1.208 mM for Inosine (pH 7.5, 30°C, mutant Y244A); Physcomitrium patens [Kopecna 2013]
- 1.22 mM for uridine; Crithidia fasciculata [Parkin 1991]
- 1.28 mM for Inosine (pH 6.0, 37°C); Salmonella enterica [Hansen 2005]
- 1.3 mM for 5-methyluridine; Crithidia fasciculata [Parkin 1991]
- 1.451 mM for uridine (at pH 7.0 and 35°C); Trypanosoma brucei brucei [Vandemeulebroucke 2010]
- 1.6 mM for Inosine; Aspergillus niger [Kuwahara 1978]
- 10 mM for cytidine; Caenorhabditis elegans [Versees 2003]
- 10 mM for Inosine; Aspergillus terricola [Abu-Shady 1994]
- 1390 mM for Inosine (pH 7.5, 30°C, mutant Y249A); Physcomitrium patens [Kopecna 2013]
- 2.84 mM for uridine; Caenorhabditis elegans [Versees 2003]
- 2.9 mM for 5'-AMP; Aspergillus niger [Kuwahara 1978]
- 20 mM for adenosine; Aspergillus terricola [Abu-Shady 1994]
- 22.2 mM for guanosine; Aspergillus terricola [Abu-Shady 1994]
- 257 mM for p-nitrophenylriboside (pH 7.2, 35°C, His-tagged enzyme form); Trypanosoma vivax [Versees 2001]
- 3 mM for NAD+; Aspergillus niger [Kuwahara 1978]
- 4.1 mM for Inosine; Aspergillus niger [Hassan 1979]
- 4.7 mM for cytosine; Crithidia fasciculata [Parkin 1991]
- 5.9 mM for Xanthosine (pH 7.2, 37°C); Salmonella enterica [Hansen 2005]
- 7.5 mM for guanosine; Aspergillus niger [Hassan 1979]
- 9 mM for adenosine; Aspergillus niger [Hassan 1979]
- 9.2 mM for cytidine (pH 7.2, 37°C); Salmonella enterica [Hansen 2005]
- 9.87 mM for 5'-deoxyadenosine; Trypanosoma brucei [Parkin 1996]

kcat:
- 0.0022 s-1 for uridine; Caenorhabditis elegans [Versees 2003]
- 0.0038 s-1 for uridine (at pH 7.0 and 35°C); Trypanosoma brucei brucei [Vandemeulebroucke 2010]
- 0.0042 s-1 for adenosine (mutant C253A, ApH 7.5, 25°C); Caenorhabditis elegans [Singh 2017]
- 0.0043 s-1 for Inosine (mutant C253A, ApH 7.5, 25°C); Caenorhabditis elegans [Singh 2017]
- 0.0051 s-1 for guanosine (mutant C253A, ApH 7.5, 25°C); Caenorhabditis elegans [Singh 2017]
- 0.009 s-1 for 3-deazaadenosine (at pH 7.0 and 35°C); Trypanosoma brucei brucei [Vandemeulebroucke 2010]
- 0.011 s-1 for guanosine (mutant C42A, pH 7.5, 25°C); Caenorhabditis elegans [Singh 2017]
- 0.017 s-1 for 4-nitrophenylriboside (mutant C253A, ApH 7.5, 25°C); Caenorhabditis elegans [Singh 2017]
- 0.022 s-1 for uridine (pH 7.2, 35°C, His-tagged enzyme form); Trypanosoma vivax [Versees 2001]
- 0.023 s-1 for adenosine (mutant C42A, pH 7.5, 25°C); Caenorhabditis elegans [Singh 2017]
- 0.024 s-1 for Inosine (mutant C42A, pH 7.5, 25°C); Caenorhabditis elegans [Singh 2017]
- 0.026 s-1 for 4-nitrophenylriboside (mutant C42A, pH 7.5, 25°C); Caenorhabditis elegans [Singh 2017]
- 0.029 s-1 for Xanthosine; Caenorhabditis elegans [Versees 2003]
- 0.03 s-1 for 4-nitrophenyl beta-D-ribofuranoside (at pH 7.0 and 35°C); Trypanosoma brucei brucei [Vandemeulebroucke 2010]
- 0.039 s-1 for 4-nitrophenylriboside (wild-type, pH 7.5, 25°C); Caenorhabditis elegans [Singh 2017]
- 0.06 s-1 for Inosine (pH 7.5, 30°C, mutant Y241A); Physcomitrium patens [Kopecna 2013]
- 0.078 s-1 for 5'-deoxyadenosine (at pH 7.0 and 35°C); Trypanosoma brucei brucei [Vandemeulebroucke 2010]
- 0.143 s-1 for guanosine (wild-type, pH 7.5, 25°C); Caenorhabditis elegans [Singh 2017]
- 0.19 s-1 for Xanthosine (pH 7.5, 30°C, mutant Y241A); Physcomitrium patens [Kopecna 2013]
- 0.203 s-1 for Inosine (wild-type, pH 7.5, 25°C); Caenorhabditis elegans [Singh 2017]
- 0.206 s-1 for p-nitrophenylriboside (pH 7.2, 35°C, His-tagged enzyme form); Trypanosoma vivax [Versees 2001]
- 0.237 s-1 for adenosine (Km less than 0.001 mM, at pH 7.0 and 35°C); Trypanosoma brucei brucei [Vandemeulebroucke 2010]
- 0.248 s-1 for purine riboside (at pH 7.0 and 35°C); Trypanosoma brucei brucei [Vandemeulebroucke 2010]
- 0.338 s-1 for cytidine (pH 7.2, 35°C, His-tagged enzyme form); Trypanosoma vivax [Versees 2001]
- 0.338 s-1 for cytidine (wild-type, pH 7.0, 35°C); Trypanosoma vivax [Versees 2006]
- 0.418 s-1 for adenosine (wild-type, pH 7.5, 25°C); Caenorhabditis elegans [Singh 2017]
- 0.43 s-1 for Xanthosine (pH 7.5, 30°C, mutant Y255A); Physcomitrium patens [Kopecna 2013]
- 0.47 s-1 for Inosine (pH 7.5, 30°C, mutant Y255A); Physcomitrium patens [Kopecna 2013]
- 0.49 s-1 for 2'-O-methyluridine (pH 7.0, 28°C); Lentilactobacillus buchneri [Mitsukawa 2016]
- 0.5 s-1 for cytidine; Caenorhabditis elegans [Versees 2003]
- 0.52 s-1 for cytidine (at pH 7.0 and 35°C); Trypanosoma brucei brucei [Vandemeulebroucke 2010]
- 0.54 s-1 for cytidine (mutant R252A, pH 7.0, 35°C); Trypanosoma vivax [Versees 2006]
- 0.57 s-1 for 2-aminopurine riboside (at pH 7.0 and 35°C); Trypanosoma brucei brucei [Vandemeulebroucke 2010]
- 0.57 s-1 for 2-aminopurine riboside (wild type enzyme, in 50 mM potassium phosphate buffer, at 25°C and pH 7.0); Trypanosoma vivax [Vandemeulebroucke 2008]
- 0.58 s-1 for Xanthosine (pH 7.5, 30°C, mutant Y244A); Physcomitrium patens [Kopecna 2013]
- 0.7 s-1 for Inosine (pH 7.5, 30°C, mutant Y249A); Physcomitrium patens [Kopecna 2013]
- 0.78 s-1 for adenosine; Caenorhabditis elegans [Versees 2003]
- 0.79 s-1 for Inosine; Caenorhabditis elegans [Versees 2003]
- 0.84 s-1 for guanosine; Caenorhabditis elegans [Versees 2003]
- 0.85 s-1 for Inosine (mutant enzyme H79A, pH and temperature not specified in the publication); Saccharolobus solfataricus [Minici 2012]
- 1.07 s-1 for 7-methyl guanosine (wild type enzyme, in 50 mM potassium phosphate buffer, at 25°C and pH 7.0); Trypanosoma vivax [Vandemeulebroucke 2008]
- 1.09 s-1 for 7-methylguanosine (wild-type, pH 7.5, 25°C); Caenorhabditis elegans [Singh 2017]
- 1.09 s-1 for guanosine (mutant enzyme C248P, in 50 mM potassium phosphate buffer, at 25°C and pH 7.0); Trypanosoma vivax [Vandemeulebroucke 2008]
- 1.1 s-1 for Inosine (pH 7.5, 30°C, mutant H245A); Physcomitrium patens [Kopecna 2013]
- 1.1 s-1 for Xanthosine (pH 7.5, 30°C, mutant Y249A); Physcomitrium patens [Kopecna 2013]
- 1.3 s-1 for guanosine (at pH 7.0 and 5°C); Trypanosoma brucei brucei [Vandemeulebroucke 2010]
- 1.3 s-1 for Xanthosine (pH 7.5, 30°C, mutant H245A); Physcomitrium patens [Kopecna 2013]
- 1.4 s-1 for guanosine (mutant enzyme L250P, in 50 mM potassium phosphate buffer, at 25°C and pH 7.0); Trypanosoma vivax [Vandemeulebroucke 2008]
- 1.4 s-1 for Inosine (pH 7.5, 30°C, mutant Y244A); Physcomitrium patens [Kopecna 2013]
- 1.46 s-1 for adenosine (pH 7.2, 35°C, His-tagged enzyme form); Trypanosoma vivax [Versees 2001]
- 1.7 s-1 for guanosine (mutant enzyme E249P, in 50 mM potassium phosphate buffer, at 25°C and pH 7.0); Trypanosoma vivax [Vandemeulebroucke 2008]
- 1.9 s-1 for guanosine (pH 7.2, 35°C, His-tagged enzyme form); Trypanosoma vivax [Versees 2001]
- 1.98 s-1 for 7-methylguanosine (mutant C253A, ApH 7.5, 25°C); Caenorhabditis elegans [Singh 2017]
- 11.6 s-1 for Inosine (wild-type enzyme, pH and temperature not specified in the publication); Saccharolobus solfataricus [Minici 2012]
- 13 s-1 for guanosine (mutant enzyme R252P, in 50 mM potassium phosphate buffer, at 25°C and pH 7.0); Trypanosoma vivax [Vandemeulebroucke 2008]
- 13.2 s-1 for 7-methyl guanosine (mutant R252A, pH 7.0, 35°C); Trypanosoma vivax [Versees 2006]
- 13.6 s-1 for 7-methyl guanosine (mutant D40A, pH 7.0, 35°C); Trypanosoma vivax [Versees 2006]
- 17.3 s-1 for adenosine (recombinant enzyme, pH 7.3, 37°C); Trypanosoma brucei [Giannese 2013]
- 2 s-1 for purine ribonucleoside (mutant R252A, pH 7.0, 35°C); Trypanosoma vivax [Versees 2006]
- 2-8 s-1 for Inosine (at pH 7.0 and 35°C); Trypanosoma brucei brucei [Vandemeulebroucke 2010]
- 2.1 s-1 for adenosine (pH 7.2, 37°C); Salmonella enterica [Hansen 2005]
- 2.3 s-1 for guanosine (wild type enzyme, in 50 mM potassium phosphate buffer, at 25°C and pH 7.0); Trypanosoma vivax [Vandemeulebroucke 2008]
- 2.3 s-1 for guanosine (wild-type, pH 7.0, 35°C); Trypanosoma vivax [Versees 2006]
- 2.4 s-1 for 7-methylguanosine (mutant C42A, pH 7.5, 25°C); Caenorhabditis elegans [Singh 2017]
- 2.5 s-1 for guanosine (mutant enzyme L251P, in 50 mM potassium phosphate buffer, at 25°C and pH 7.0); Trypanosoma vivax [Vandemeulebroucke 2008]
- 2.5 s-1 for Xanthosine (pH 7.5, 30°C, mutant D252A); Physcomitrium patens [Kopecna 2013]
- 2.6 s-1 for adenosine (wild-type, pH 7.0, 35°C); Trypanosoma vivax [Versees 2006]
- 2.7 s-1 for guanosine (mutant D40A, pH 7.0, 35°C); Trypanosoma vivax [Versees 2006]
- 23.3 s-1 for Inosine (at 80°C); Saccharolobus solfataricus [Porcelli 2009]
- 26.3 s-1 for Xanthosine (pH 6.0, 37°C); Salmonella enterica [Hansen 2005]
- 29.1 s-1 for guanosine (at 80°C); Saccharolobus solfataricus [Porcelli 2009]
- 3 s-1 for Inosine (pH 7.5, 30°C, mutant D252A); Physcomitrium patens [Kopecna 2013]
- 3.4 s-1 for 7-methyl guanosine (wild-type, pH 7.0, 35°C); Trypanosoma vivax [Versees 2006]
- 3.8 s-1 for adenosine (at 80°C); Saccharolobus solfataricus [Porcelli 2009]
- 3.9 s-1 for guanosine (mutant enzyme D253P, in 50 mM potassium phosphate buffer, at 25°C and pH 7.0); Trypanosoma vivax [Vandemeulebroucke 2008]
- 3.9 s-1 for purine ribonucleoside (wild-type, pH 7.0, 35°C); Trypanosoma vivax [Versees 2006]
- 32 s-1 for Inosine; Crithidia fasciculata [Parkin 1991]
- 34 s-1 for Inosine; Trypanosoma brucei [Parkin 1996]
- 37.3 s-1 for guanosine (recombinant enzyme, pH 7.3, 37°C); Trypanosoma brucei [Giannese 2013]
- 37.6 s-1 for guanosine (at pH 7.0 and 35°C); Trypanosoma brucei brucei [Vandemeulebroucke 2010]
- 4.1 s-1 for guanosine (mutant enzyme H247P, in 50 mM potassium phosphate buffer, at 25°C and pH 7.0); Trypanosoma vivax [Vandemeulebroucke 2008]
- 46 s-1 for uridine (pH 7.2, 37°C); Salmonella enterica [Hansen 2005]
- 48.9 s-1 for Inosine (in 50 mM HEPES (pH 7.3), at 25°C); Bacillus thuringiensis [Liang 2008]
- 5.19 s-1 for Inosine (pH 7.2, 35°C, His-tagged enzyme form); Trypanosoma vivax [Versees 2001]
- 5.2 s-1 for 7-methylguanosine (at pH 7.0 and 5°C); Trypanosoma brucei brucei [Vandemeulebroucke 2010]
- 5.49 s-1 for Inosine (pH 7.2, 35°C, wiithout His-tag); Trypanosoma vivax [Versees 2001]
- 5.7 s-1 for adenosine (mutant R252A, pH 7.0, 35°C); Trypanosoma vivax [Versees 2006]
- 5.7 s-1 for Inosine (pH 7.5, 30°C, mutant E247A); Physcomitrium patens [Kopecna 2013]
- 6 s-1 for Inosine (pH 7.5, 30°C, wild-type enzyme); Physcomitrium patens [Kopecna 2013]
- 6.2 s-1 for Xanthosine (at pH 7.0 and 35°C); Trypanosoma brucei brucei [Vandemeulebroucke 2010]
- 6.2 s-1 for Xanthosine (pH 7.5, 30°C, recombinant enzyme); Zea mays [Kopecna 2013]
- 6.9 s-1 for ethenoadenosine (at pH 7.0 and 35°C); Trypanosoma brucei brucei [Vandemeulebroucke 2010]
- 61 s-1 for Inosine (recombinant enzyme, pH 7.3, 37°C); Trypanosoma brucei [Giannese 2013]
- 62 s-1 for Xanthosine (pH 7.2, 37°C); Salmonella enterica [Hansen 2005]
- 7 s-1 for Xanthosine (pH 7.5, 30°C, wild-type enzyme); Physcomitrium patens [Kopecna 2013]
- 7.2 s-1 for Inosine (pH 7.5, 30°C, mutant D250A); Physcomitrium patens [Kopecna 2013]
- 7.2 s-1 for Inosine (pH 7.5, 30°C, recombinant enzyme); Zea mays [Kopecna 2013]
- 7.2 s-1 for Xanthosine (pH 7.5, 30°C, mutant E247A); Physcomitrium patens [Kopecna 2013]
- 7.8 s-1 for cytidine (pH 7.2, 37°C); Salmonella enterica [Hansen 2005]
- 8.1 s-1 for Inosine (pH 6.0, 37°C); Salmonella enterica [Hansen 2005]
- 8.4 s-1 for Xanthosine (pH 7.5, 30°C, mutant D250A); Physcomitrium patens [Kopecna 2013]
- 9 s-1 for Inosine (pH 7.2, 37°C); Salmonella enterica [Hansen 2005]
- 9.8 s-1 for guanosine (mutant R252A, pH 7.0, 35°C); Trypanosoma vivax [Versees 2006]

References:
[Atkins 1989] Atkins, C.A.; Shelp, B.J.; Storer, P.J. Purification and properties of purine nucleosidase from N2-fixing nodules of cowpea (Vigna unguiculata) (1989), J. Plant Physiol., 134, 447-452.
[Christensen 1983] Christensen, T.M.I.E.; Jochimsen, B.U. Enzymes of ureide synthesis in pea and soybean (1983), Plant Physiol., 72, 56-59.
[Kuwahara 1978] Kuwahara, M.; Fujii, T. Purification and some properties of NAD-degrading purine nucleosidase from Aspergillus niger (1978), Can. J. Biochem., 56, 345-348.
[Parkin 1991] Parkin, D.W.; Horenstein, B.A.; Abdulah, D.R.; Estupinan, B.; Schramm, V.L. Nucleoside hydrolase from Crithidia fasciculata. Metabolic role, purification, specificity, and kinetic mechanism (1991), J. Biol. Chem., 266, 20658-20665.
[Parkin 1996] Parkin, D.W. Purine-specific nucleoside N-ribohydrolase from Trypanosoma brucei brucei (1996), J. Biol. Chem., 271, 21713-21719.
[Mattoo 1974] Mattoo, A.K.; Shah, Z.M. Nucleotide degrading enzymes in Neurospora crassa (1974), Z. Allg. Mikrobiol., 14, 581-591.
[Hassan 1979] Hassan, M.M.; El-Zainy, T.A.; Alla, A.M. Studies of some of the properties of purine nucleoside hydrolase from Aspergillus niger (1979), Egypt. J. Chem., 22, 189-196.
[Abu-Shady 1994] Abu-Shady, M.R.; Elshafei, A.M.; El-Beih, F.M.; Mohamed, L.A. Hydrolytic cleavage of purine ribunucleosides by extracts of Aspergillus terricola (1994), Acta Microbiol. Pol., 43, 297-304.
[Versees 2003] Versees, W.; van Holsbeke, E.; de Vos, S.; Decanniere, K.; Zegers, I.; Steyaert, J. Cloning, preliminary characterization and crystallization of nucleoside hydrolases from Caenorhabditis elegans and Campylobacter jejuni (2003), Acta Crystallogr. Sect. D, D59, 1087-1089.
[Ogawa 2001] Ogawa, J.; Takeda, S.; Xie, S.X.; Hatanaka, H.; Ashikari, T.; Amachi, T.; Shimizu, S. Purification, characterization, and gene cloning of purine nucleosidase from Ochrobactrum anthropi (2001), Appl. Environ. Microbiol., 67, 1783-1787.
[Versees 2001] Versees, W.; Decanniere, K.; Pelle, R.; Depoorter, J.; Brosens, E.; Parkin, D.W.; Steyaert, J. Structure and function of a novel purine specific nucleoside hydrolase from Trypanosoma vivax (2001), J. Mol. Biol., 307, 1363-1379.
[Hansen 2005] Hansen, M.R.; Dandanell, G. Purification and characterization of RihC, a xanthosine-inosine-uridine-adenosine-preferring hydrolase from Salmonella enterica serovar Typhimurium (2005), Biochim. Biophys. Acta, 1723, 55-62.
[Versees 2006] Versees, W.; Barlow, J.; Steyaert, J. Transition-state complex of the purine-specific nucleoside hydrolase of T. vivax: enzyme conformational changes and implications for catalysis (2006), J. Mol. Biol., 359, 331-346.
[Goeminne 2008a] Goeminne, A.; McNaughton, M.; Bal, G.; Surpateanu, G.; Van Der Veken, P.; De Prol, S.; Versees, W.; Steyaert, J.; Haemers, A.; Augustyns, K. Synthesis and biochemical evaluation of guanidino-alkyl-ribitol derivatives as nucleoside hydrolase inhibitors (2008), Eur. J. Med. Chem., 43, 315-326.
[Sterk 2007] Sterk, M.; Mueller, J.; Hemphill, A.; Mueller, N. Characterization of a Giardia lamblia WB C6 clone resistant to the isoflavone formononetin (2007), Microbiology, 153, 4150-4158.
[Porcelli 2009] Porcelli, M.; Peluso, I.; Marabotti, A.; Facchiano, A.; Cacciapuoti, G. Biochemical characterization and homology modeling of a purine-specific ribonucleoside hydrolase from the archaeon Sulfolobus solfataricus: insights into mechanisms of protein stabilization (2009), Arch. Biochem. Biophys., 483, 55-65.
[Goeminne 2008b] Goeminne, A.; Berg, M.; McNaughton, M.; Bal, G.; Surpateanu, G.; Van der Veken, P.; De Prol, S.; Versees, W.; Steyaert, J.; Haemers, A.; Augustyns, K. N-Arylmethyl substituted iminoribitol derivatives as inhibitors of a purine specific nucleoside hydrolase (2008), Bioorg. Med. Chem., 16, 6752-6763.
[Berg 2009] Berg, M.; Bal, G.; Goeminne, A.; Van der Veken, P.; Versees, W.; Steyaert, J.; Haemers, A.; Augustyns, K. Synthesis of bicyclic N-arylmethyl-substituted iminoribitol derivatives as selective nucleoside hydrolase inhibitors (2009), ChemMedChem, 4, 249-260.
[Vandemeulebroucke 2008] Vandemeulebroucke, A.; De Vos, S.; Van Holsbeke, E.; Steyaert, J.; Versees, W. A flexible loop as a functional element in the catalytic mechanism of nucleoside hydrolase from Trypanosoma vivax (2008), J. Biol. Chem., 283, 22272-22282.
[Liang 2008] Liang, L.; He, X.; Liu, G.; Tan, H. The role of a purine-specific nucleoside hydrolase in spore germination of Bacillus thuringiensis (2008), Microbiology, 154, 1333-1340.
[Berg 2010] Berg, M.; Kohl, L.; Van der Veken, P.; Joossens, J.; Al-Salabi, M.I.; Castagna, V.; Giannese, F.; Cos, P.; Versees, W.; Steyaert, J.; Grellier, P.; Haemers, A.; Degano, M.; Maes, L.; de Koning, H.P.; Augustyns, K. Evaluation of nucleoside hydrolase inhibitors for treatment of African trypanosomiasis (2010), Antimicrob. Agents Chemother., 54, 1900-1908.
[Vandemeulebroucke 2010] Vandemeulebroucke, A.; Minici, C.; Bruno, I.; Muzzolini, L.; Tornaghi, P.; Parkin, D.W.; Versees, W.; Steyaert, J.; Degano, M. Structure and mechanism of the 6-oxopurine nucleosidase from Trypanosoma brucei brucei (2010), Biochemistry, 49, 8999-9010.
[Jung 2011] Jung, B.; Hoffmann, C.; Moehlmann, T. Arabidopsis nucleoside hydrolases involved in intracellular and extracellular degradation of purines (2011), Plant J., 65, 703-711.
[Minici 2012] Minici, C.; Cacciapuoti, G.; De Leo, E.; Porcelli, M.; Degano, M. New determinants in the catalytic mechanism of nucleoside hydrolases from the structures of two isozymes from Sulfolobus solfataricus (2012), Biochemistry, 51, 4590-4599.
[Giannese 2013] Giannese, F.; Berg, M.; Van der Veken, P.; Castagna, V.; Tornaghi, P.; Augustyns, K.; Degano, M. Structures of purine nucleosidase from Trypanosoma brucei bound to isozyme-specific trypanocidals and a novel metalorganic inhibitor (2013), Acta Crystallogr. Sect. D, 69, 1553-1566.
[Kopecna 2013] Kopecna, M.; Blaschke, H.; Kopecny, D.; Vigouroux, A.; Koncitikova, R.; Novak, O.; Kotland, O.; Strnad, M.; Morera, S.; von Schwartzenberg, K. Structure and function of nucleoside hydrolases from Physcomitrella patens and maize catalyzing the hydrolysis of purine, pyrimidine, and cytokinin ribosides (2013), Plant Physiol., 163, 1568-1583.
[Mitsukawa 2016] Mitsukawa, Y.; Hibi, M.; Matsutani, N.; Horinouchi, N.; Takahashi, S.; Ogawa, J. A novel nucleoside hydrolase from Lactobacillus buchneri LBK78 catalyzing hydrolysis of 2-O-methylribonucleosides (2016), Biosci. Biotechnol. Biochem., 80, 1568-1576 .
[Singh 2017] Singh, R.K.; Steyaert, J.; Versees, W. Structural and biochemical characterization of the nucleoside hydrolase from C. elegans reveals the role of two active site cysteine residues in catalysis (2017), Protein Sci., 26, 985-996 .